ZNT2 proton-coupled zinc antiporter homodimer
Organism: Homo sapiens
Complex Portal accession: CPX-8406
Also called: SLC30A2 zinc transporter homodimer
Assembly: Homodimer

Proton-coupled zinc ion antiporter which is expressed in specialized secretory tissues, including the mammary gland where it imports Zn2+ into vesicles for secretion into milk during lactation. Relocates to the lysosomes and activates lysosomal-mediated cell death during early mammary gland involution. Associated with the inner mitochondrial membrane and acts as an auxiliary Zn2+ importer into mitochondria in mammary cells.

Properties: Forms a dimeric structure with four Zn2+ binding sites within each subunit. The transmembrane domain of each subunit undergoes a large structural rearrangement during the transport cycle. When in the inward-facing state, the higher cytosolic pH environment allows for high-affinity Zn2+ binding at the primary Zn2+ binding site. On moving to the outward-facing state, the primary Zn2+ binding site becomes exposed to the low pH environment of the insulin secretory granule and the subsequent protonation of site, most probably on two histidine residues, effectively reduce the Zn2+ affinity and promotes its release.

Gene Ontology: transmembrane transporter complex (GO:1902495); antiporter activity (GO:0015297); zinc ion transmembrane transporter activity (GO:0005385); zinc ion binding (GO:0008270); lysosomal membrane (GO:0005765)

Components:
- SLC30A2 (Proton-coupled zinc antiporter SLC30A2, UniProt Q9BRI3), 2 copies

Ligands: Zinc2+ (CHEBI:29105)
Rhea reactions: RHEA:72627
Evidence: physical interaction evidence used in manual assertion (ECO:0000353); intact:EBI-16363634
References: PMID 33485965, PMID 25657003, PMID 25808614